# Dichlofenthion
KEGG compound C18398

[Properties]
  Formula: C10H13Cl2O3PS
  Exact mass: 313.9700
  Mol weight: 315.15

[Classification]
  Pesticides > Obsolete pesticides > Insecticides > Organophosphorus insecticides

[Cross-references]
  CAS: 97-17-6
  PubChem: 124489072
  ChEBI: 81730
